Curated chemical-gene interactions, Comparative Toxicogenomics Database
Organism: Rattus norvegicus

The compound results in decreased activity of protein:
- Dhodh (PMID 9776318)

Interactions in context:
- the compound inhibits the reaction [DHODH protein results in increased oxidation of 4,5-dihydroorotic acid] (PMID 9776318)

Compound: HR 325 (MeSH C107042)
